NRBF2: innate immunity interactions
Curated in InnateDB. Organism: Homo sapiens.

IKBKG interacts with NRBF2 (physical association). protein array, PMID 20098747
NRBF2 interacts with POLR2F (transcriptional regulation; NRBF2 dna). chromatin immunoprecipitation assay, lymphocyte, Burkitt lymphoma cell line, PMID 23994473